A drug

Properties
  Formula: C12H17NO. C4H6O6
  Exact mass: 341.1475
  Mol weight: 341.36

Efficacy
  Appetite suppressant (systemic), Stimulant (central)

Targets
  SLC6A2 (NAT1)

Pathways of the targets
  Synaptic vesicle cycle (hsa04721)

Class
  Neuropsychiatric agent
  DG03085  Selective norepinephrine reuptake inhibitor (NRI)
  Gastrointestinal agent
  DG01705  Anoretic
  DG01704  Phenethylamine anorexic

The drug described above: Phendimetrazine tartrate (USP)
KEGG drug D02080
Also called: Bontril (TN); Statobex (TN)

Products
  PHENDIMETRAZINE TARTRATE (A-S Medication Solutions), PHENDIMETRAZINE TARTRATE (A-S Medication Solutions), PHENDIMETRAZINE TARTRATE (A-S Medication Solutions), PHENDIMETRAZINE TARTRATE (Bryant Ranch Prepack), PHENDIMETRAZINE TARTRATE (Bryant Ranch Prepack), PHENDIMETRAZINE TARTRATE (Bryant Ranch Prepack), PHENDIMETRAZINE TARTRATE (Bryant Ranch Prepack), PHENDIMETRAZINE TARTRATE (Calvin Scott &), PHENDIMETRAZINE TARTRATE (Elite Laboratories), PHENDIMETRAZINE TARTRATE (KVK-TECH), PHENDIMETRAZINE TARTRATE (NuCare Pharmaceuticals), PHENDIMETRAZINE TARTRATE (NuCare Pharmaceuticals), PHENDIMETRAZINE TARTRATE (NuCare Pharmaceuticals), PHENDIMETRAZINE TARTRATE (PD-Rx Pharmaceuticals), PHENDIMETRAZINE TARTRATE (Preferred Pharmaceuticals), PHENDIMETRAZINE TARTRATE (Virtus Pharmaceuticals)

Classification
  USP drug classification > Anti-Obesity Agents > Phendimetrazine
  Drug groups > Neuropsychiatric agent > DG03085  Selective norepinephrine reuptake inhibitor (NRI) > DG01537  Phendimetrazine
  Drug groups > Gastrointestinal agent > DG01705  Anoretic > DG01704  Phenethylamine anorexic > DG01537  Phendimetrazine
  Target-based classification of drugs > Transporters > Solute carrier family > SLC6 > SLC6A2 (NAT1)

Comment
  Morpholine derivative
  Chemical structure group: DG01537
  Product (DG01537): D02080<US>

Cross-references
  CAS: 50-58-8
  PubChem: 7849142
  LigandBox: D02080
  J-GLOBAL: J244.783E
